5-chloro-3,5-cyclohexadiene-l,2-diol-1-carboxylate (cpd22738) in ModelSEED biochemistry

formula C7H6ClO4, charge -1, mass 190.0; SMILES O=C([O-])[C@@]1(O)C=C(Cl)C=C[C@@H]1O; InChIKey GFNZQCPQLXPSEU-CAHLUQPWSA-M

MetaCyc CPD-10619

Formed in:
- NADH + O2 + H+ + 3-chlorobenzoate => NAD + 5-chloro-3,5-cyclohexadiene-l,2-diol-1-carboxylate (rxn25901, EC 1.14.12.-)
Consumed in:
- NAD + 5-chloro-3,5-cyclohexadiene-l,2-diol-1-carboxylate => NADH + CO2 + 4-Chlorocatechol (rxn25903, EC 1.3.1.-)